Organism: Streptococcus pyogenes serotype M12 (strain MGAS9429)

Member: Glycerol-3-phosphate dehydrogenase [NAD(P)+], gene gpsA (MGAS9429_Spy0195), UniProt Q1JNL6, EC 1.1.1.94
  dihydroxyacetone phosphate + NADH + H(+) => sn-glycerol 3-phosphate + NAD(+) [RHEA:11092]
  dihydroxyacetone phosphate + NADPH + H(+) => sn-glycerol 3-phosphate + NADP(+) [RHEA:11096]
  Location: Cytoplasm
  Function: Catalyzes the reduction of the glycolytic intermediate dihydroxyacetone phosphate (DHAP) to sn-glycerol 3-phosphate (G3P), the key precursor for phospholipid synthesis.
  Evidence for the pathway: by sequence model

Pathway: glycerophospholipid metabolism (membrane lipid metabolism) in Streptococcus pyogenes serotype M12 (strain MGAS9429).
